Regulated operon: ythC
Organism: Bacillus subtilis 168
Source: DBTBS 4.1

Genes
Genes Synonyms Direction Genome position Function COG ID
ythC
+ 3140943..3141110

 

Operon evidence: Genome analysis; downstream genes are on the opposite strand
Reference: Lapidus A, et al. (1997), Genbank AF008220

Promoters

No Data

Terminator

Terminator sequence Absolute position Position from stop codon Free energy [kcal/mol] Downstream of
AGAAAGAGCTGCATCAGCCAGCTCTTTCTTTTTGCATGT
     >>>>>>>    <<<<<<<<
3142069..3142087
959..977
-9.9
ythC
